MNXR191875: reaction in the MetaNetX namespace

Reaction: 2 Ascorbate radical (MNXM1106980) + a reduced two electron carrier (MNXM36) = 2 L-ascorbate (MNXM727871) + Acceptor (MNXM8975)
Not balanced or not checked.
Compounds:
- Ascorbate radical (MNXM1106980; seedM:cpd00766)
- a reduced two electron carrier (MNXM36; metacycM:Donor-H2), H4*, charge 0, SMILES [H][*]([H])([H])[H]
- L-ascorbate (MNXM727871; chebi:38290), C6H7O6, charge -1, SMILES O=C1O[C@H]([C@@H](O)CO)C([O-])=C1O
- Acceptor (MNXM8975; keggC:C00028)

The same reaction in each source database:
- ModelSEED rxn42533: 2 L-Ascorbate + 2 H+ + Acceptor = 2 Ascorbate radical + Donor-H2
